brassinosteroid biosynthesis I

Organism: Arabidopsis thaliana
Source: AraCyc 15.0

Reaction steps:
1. campesterol => campest-4-en-3β-ol (EC 5.3.3.1; RXN-709)
   enzyme: Δ5-3-ketosteroid isomerase, gene not recorded; evidence: experimental, PMID 10398719
   enzyme: Δ5-Δ4-isomerase, gene not recorded; evidence: experimental, PMID 10398719
2. campest-4-en-3β-ol + NAD+ => campest-4-en-3-one + NADH + H+ (EC 1.1.1.357; RXN-710)
   enzyme: 3β-hydroxylsteroid dehydrogenase, gene not recorded; evidence: experimental, PMID 10398719
   enzyme: 3β-hydroxysteroid dehydrogenase, gene not recorded; evidence: experimental, PMID 10398719
3. H+ + campest-4-en-3-one + NADPH => (5α)-campestan-3-one + NADP+ (EC 1.3.1; RXN-711)
   enzyme: campest-4-en-3-one,NADPH:steroid 5α-reductase, encoded by DET2 (AT2G38050.1); evidence: experimental, PMID 10377996
   enzyme: (24R)-24-methylcholest-4-en-3-one 5α-reductase, encoded by DET2 (AT2G38050.1); evidence: experimental, PMID 10398719
4. (5α)-campestan-3-one + a reduced electron acceptor => campestanol + an oxidized electron acceptor (EC 1.1; RXN-712)
   no enzyme is linked to this step in the database
5. H+ + campestanol + oxygen + NADPH => 6-deoxocathasterone + H2O + NADP+ (EC 1.14.13; RXN-773)
   enzyme: campestanol 22α-hydroxylase, encoded by CYP90B1 (AT3G50660.1); evidence: experimental, PMID 16460510, 11489171. Note: The dissociating constant of recombinant DWF4 for campestanol is 1.93 μM [PMID 16460510].
   enzyme: campestanol hydroxylase, encoded by AT5G14400.2; evidence: computational
6. 6-deoxocathasterone + oxygen + a reduced electron acceptor => 6-deoxoteasterone + H2O + an oxidized electron acceptor (EC 1.14.99; RXN-774)
   enzyme: 6-deoxocathasterone hydroxylase, encoded by CYP90A1 (AT5G05690.1); evidence: experimental, PMID 8612270
7. 6-deoxoteasterone + an oxidized electron acceptor => 3-dehydro-6-deoxoteasterone + a reduced electron acceptor (EC 1.1; RXN-775)
   no enzyme is linked to this step in the database
8. 3-dehydro-6-deoxoteasterone + a reduced electron acceptor => 6-deoxotyphasterol + an oxidized electron acceptor (EC 1.1; RXN-776)
   no enzyme is linked to this step in the database
9. a reduced electron acceptor + 6-deoxotyphasterol + oxygen => 6-deoxocastasterone + H2O + an oxidized electron acceptor (EC 1.14.99; RXN-777)
   enzyme: 6-deoxotyphasterol C-23 hydroxylase, encoded by CYP90C1 (AT4G36380.1); evidence: experimental, PMID 15703058, 17138693
   enzyme: 6-deoxotyphasterol C-23 hydroxylase, encoded by CYP90D1 (AT3G13730.1); evidence: experimental, PMID 17138693
10. 6-deoxocastasterone + oxygen + NADPH + H+ => 6α-hydroxy-castasterone + H2O + NADP+ (EC 1.14.13; RXN-778)
   enzyme: 6-deoxocastasterone 6-oxidase, encoded by CYP85A2 (AT3G30180.1); evidence: experimental, PMID 12529536
   enzyme: 6-deoxocastasterone C6-oxidase, encoded by CYP85A1 (AT5G38970.1); evidence: experimental, PMID 11402205
11. 6α-hydroxy-castasterone + NADP+ => castasterone + NADPH + H+ (EC 1.1.1; RXN-779)
   enzyme: 6α-hydroxy-castasterone C6-oxidase, encoded by CYP85A1 (AT5G38970.1); evidence: experimental, PMID 11402205
   enzyme: castasterone synthase, encoded by CYP85A2 (AT3G30180.1); evidence: experimental, PMID 15710611
12. 6-deoxotyphasterol + oxygen + NADPH + H+ => 6-hydroxytyphasterol + H2O + NADP+ (EC 1.14.13; RXN-4241)
   enzyme: 6-deoxotyphasterol 6-oxidase, encoded by CYP85A2 (AT3G30180.1); evidence: experimental, PMID 12529536
   enzyme: 6-deoxotyphasterol C6-oxidase, encoded by CYP85A1 (AT5G38970.1); evidence: experimental, PMID 11402205
   follows step 8
13. 6-hydroxytyphasterol + NADP+ => typhasterol + NADPH + H+ (EC 1.1.1; RXN-16171)
   enzyme: 6-hydroxytyphasterol 6-dehydrogenase, encoded by CYP85A1 (AT5G38970.1); evidence: experimental, PMID 11402205
   enzyme: 6-hydroxytyphasterol 6-dehydrogenase, encoded by CYP85A2 (AT3G30180.1); evidence: experimental, PMID 18685225
14. 3-dehydro-6-deoxoteasterone + oxygen + NADPH + H+ => 3-dehydro-6-hydroxyteasterone + H2O + NADP+ (EC 1.14.13; RXN-11535)
   enzyme: 3-dehydro-6-deoxoteasterone 6-oxidase, encoded by CYP85A1 (AT5G38970.1); evidence: experimental, PMID 11402205
   enzyme: 3-dehydro-6-oxoteasterone 6-oxidase, encoded by CYP85A2 (AT3G30180.1); evidence: experimental, PMID 12529536
   follows step 7
15. 3-dehydro-6-hydroxyteasterone + NADP+ => 3-dehydroteasterone + NADPH + H+ (EC 1.1.1; RXN-16173)
   enzyme: 3-dehydro-6-hydroxyteasterone 6-dehydrogenase, encoded by CYP85A1 (AT5G38970.1); evidence: experimental, PMID 11402205
   enzyme: 3-dehydro-6-hydroxyteasterone 6-dehydrogenase, encoded by CYP85A2 (AT3G30180.1); evidence: experimental, PMID 18685225
16. 6-deoxoteasterone + oxygen + NADPH + H+ => 6-hydroxyteasterone + H2O + NADP+ (EC 1.14.13; RXN-11536)
   enzyme: 6-deoxoteasterone 6-oxidase, encoded by CYP85A2 (AT3G30180.1); evidence: experimental, PMID 12529536
   enzyme: 6-deoxoteasterone 6-oxidase, encoded by CYP85A1 (AT5G38970.1); evidence: experimental, PMID 11402205
   follows step 6
17. 6-hydroxyteasterone + NADP+ => teasterone + NADPH + H+ (EC 1.1.1; RXN-16172)
   enzyme: 6-hydroxyteasterone 6-dehydrogenase, encoded by CYP85A1 (AT5G38970.1); evidence: experimental, PMID 11402205
   enzyme: 6-hydroxyteasterone 6-dehydrogenase, encoded by CYP85A2 (AT3G30180.1); evidence: experimental, PMID 18685225
18. campestanol + oxygen + a reduced electron acceptor => (6α)-hydroxycampestanol + H2O + an oxidized electron acceptor (EC 1.14.99; RXN-713)
   no enzyme is linked to this step in the database
   follows step 4
19. (6α)-hydroxycampestanol + an oxidized electron acceptor => 6-oxocampestanol + a reduced electron acceptor (RXN-714)
   no enzyme is linked to this step in the database
20. H+ + 6-oxocampestanol + oxygen + NADPH => cathasterone + H2O + NADP+ (EC 1.14.13; RXN-715)
   enzyme: 6-oxocampestanol 22α-hydroxylase, encoded by CYP90B1 (AT3G50660.1); evidence: experimental, PMID 11489171
   enzyme: 6-oxocampestanol hydroxylase, encoded by AT5G14400.2; evidence: computational
21. cathasterone + oxygen + a reduced electron acceptor => teasterone + H2O + an oxidized electron acceptor (EC 1.14.99; RXN-716)
   enzyme: cathasterone 23α-hydroxylase, encoded by CYP90A1 (AT5G05690.1); evidence: experimental, PMID 8612270
22. teasterone + an oxidized electron acceptor => 3-dehydroteasterone + a reduced electron acceptor (RXN-717)
   no enzyme is linked to this step in the database
   follows step 17
23. 3-dehydroteasterone + a reduced electron acceptor => typhasterol + an oxidized electron acceptor (RXN-718)
   no enzyme is linked to this step in the database
   follows step 15
24. typhasterol + oxygen + a reduced electron acceptor => castasterone + H2O + an oxidized electron acceptor (EC 1.14.99; RXN-719)
   enzyme: typhasterol C-23 hydroxylase, encoded by CYP90D1 (AT3G13730.1); evidence: experimental, PMID 17138693
   enzyme: typhasterol C-23 hydroxylase, encoded by CYP90C1 (AT4G36380.1); evidence: experimental, PMID 15703058, 17138693
   follows step 13
25. H+ + castasterone + NADPH + oxygen => brassinolide + NADP+ + H2O (EC 1.14.13; RXN-720)
   enzyme: brassinolide synthase, encoded by CYP85A1 (AT5G38970.1)
   enzyme: brassinolide synthase, encoded by CYP85A2 (AT3G30180.1); evidence: experimental, PMID 15710611
   follows step 11

Genes (8): DET2, DWF4, CYP724A1, CPD, ROT3, CYP90D1, BR6OX2, BR6OX1

Identifier: PWY-699
Synonyms: brassinosteroid biosynthesis - early and late C-6 oxidation pathways
Pathway class: Brassinosteroid Biosynthesis
Evidence: experimental
References: PMID 11746219, 10982435, 11268216, 9865154, 14502988, 17138693

Summary:
Brassinosteroids are steroidal hormones that regulate the growth and development of plants. Brassinosteroids are C27, C28 and C29 steroids depending on their C-24 alkyl substituents. More than 50 free, naturally occurring brassinosteroids have been identified in plants, of which brassinolide (BL) is the most biologically active C28, and together with its C28 congeners, is distributed widely in the plant kingdom [PMID 15012241]. The biosynthesis pathway of brassinolide was initially elucidated using cultured Catharanthus roseus cells. Extensive metabolic studies suggested parallel-branched brassinolide pathways, namely the early and late C-6 oxidation pathways [PMID 14502988]. It has proposed that the late C-6 oxidation pathway plays a predominant role in the light, whereas the early C-6 oxidation pathway is dominant in the dark [PMID 10982435]. Recent studies suggest that there is a crosstalk between these parallel pathways, implying that they are not totally autonomous. The operation of an early C-22 oxidation branch of the brassinosteroid biosynthetic pathway has also been demonstrated (see brassinosteroid biosynthesis II) [PMID 12376657]. Thus, brassinosteroid biosynthesis pathways are highly networked. The identification of Arabidopsis mutants defective in enzymes of the various branches of the brassinosteroids biosynthesis pathway has been instrumental in the elucidation of the many steps of the biosynthesis of those compounds. Those mutants often display a dwarf phenotype. Although the current evidence indicates that both the early and late C-6 oxidation pathways are common in the plant kingdom, as seen in plants such as rice, pea and zinnia [PMID 11161013, 12223591, 12445121], it appears that in tomato and tobacco the late C-6 oxidation pathway is predominant as endogenous brassinosteroids of these species comprise only members of this branch [PMID 11551544, 10631252, 9990098]. A putative brassinosteroid receptor has been described: BRI1 [PMID 11268216]. Although many of the genes encoding brassinosteroid biosynthetic enzymes have been cloned using brassinosteroid biosynthetic mutants, with the exception of the enzymes encoded by DWF4 and DET2, few have been expressed and purified.
